Organism: Clostridium cellulolyticum H10
Source: RegPrecise 3
Regulator type: RNA regulatory element
Size: 2 genes in 1 operons
Method: comparative genomics reconstruction; positions are relative to the first gene's start codon

Regulated operons:
Operon rplJ-rplL
  Element: GGAAATTGAATATTG... at -193 (score 51)
  rplJ (Ccel_0310): LSU ribosomal protein L10p (P0)
  rplL (Ccel_0311): LSU ribosomal protein L7/L12 (P1/P2)

Regulon: L10_leader regulon
Biological process: Ribosome biogenesis
Regulator family: RF00557
Regulog: L10_leader - Clostridiaceae
